A KEGG ortholog group

## Pathways
Flagellar assembly (map02040)

## Functional classification
KEGG Orthology (KO) > Brite Hierarchies > Protein families: signaling and cellular processes > Secretion system
KEGG Orthology (KO) > Brite Hierarchies > Protein families: signaling and cellular processes > Bacterial motility proteins
Secretion system > Type III secretion system > Flagellar export apparatus
Bacterial motility proteins > Flagellar system > Flagellar assembly proteins > Type-III secretion

The ortholog described above: flagellar assembly protein FliH
KEGG ortholog K02411
Symbol: fliH

## Genes in model organisms
Escherichia coli K-12 MG1655: fliH
Bacillus subtilis subsp. subtilis 168: fliH
Pseudomonas aeruginosa PAO1: PA1103

## Cross-references
COG: COG1317
TC: 3.A.6.2

## References
Vogler AP et al. Salmonella typhimurium mutants defective in flagellar filament regrowth and sequence similarity of FliI to F0F1, vacuolar, and archaebacterial ATPase subunits. J Bacteriol 173:3564-72 (1991) PMID:1646201
